ioxynil
Rattus norvegicus, Comparative Toxicogenomics Database, MeSH C008161

Ioxynil analog results in increased activity of protein:
- Mapk1, Mapk3 (PMID 20510257)

Ioxynil results in decreased phosphorylation of protein:
- Mapk1, Mapk3 (PMID 20510257)

Ioxynil affects the localization of protein:
- Gja1 (PMID 20510257)

Ioxynil analog affects the localization of protein:
- Gja1 (PMID 20510257)

Ioxynil analog results in decreased activity of protein:
- Gja1 (PMID 20510257)

Ioxynil results in decreased activity of protein:
- Gja1 (PMID 20510257)

Interactions in context:
- 2-(2-amino-3-methoxyphenyl)-4H-1-benzopyran-4-one affects the reaction [ioxynil analog results in decreased activity of GJA1 protein] (PMID 20510257)
- 2-(2-amino-3-methoxyphenyl)-4H-1-benzopyran-4-one inhibits the reaction [ioxynil analog affects the phosphorylation of GJA1 protein] (PMID 20510257)
- benzyloxycarbonylleucyl-leucyl-leucine aldehyde inhibits the reaction [ioxynil analog results in decreased expression of GJA1 protein] (PMID 20510257)
- benzyloxycarbonylleucyl-leucyl-leucine aldehyde inhibits the reaction [ioxynil results in decreased expression of GJA1 protein] (PMID 20510257)
- ioxynil analog results in decreased expression of and affects the phosphorylation of GJA1 protein (PMID 20510257)
- ioxynil results in decreased expression of and affects the phosphorylation of GJA1 protein (PMID 20510257)
- 2-(2-amino-3-methoxyphenyl)-4H-1-benzopyran-4-one inhibits the reaction [ioxynil analog results in increased activity of MAPK1 protein] (PMID 20510257)
- 2-(2-amino-3-methoxyphenyl)-4H-1-benzopyran-4-one inhibits the reaction [ioxynil analog results in increased activity of MAPK3 protein] (PMID 20510257)
